DNA-(apurinic or apyrimidinic site) lyase (gene APEX1, UniProt P23196, BMDBP00447)

Organism: Bos taurus
Type: enzyme
EC: 3.1.11.2, 3.1.21.-
General function: Replication, recombination and repair
Specific function: Multifunctional protein that plays a central role in the cellular response to oxidative stress. The two major activities of APEX1 are DNA repair and redox regulation of transcriptional factors. Functions as a apurinic/apyrimidinic (AP) endodeoxyribonuclease in the DNA base excision repair (BER) pathway of DNA lesions induced by oxidative and alkylating agents. Initiates repair of AP sites in DNA by catalyzing hydrolytic incision of the phosphodiester backbone immediately adjacent to the damage, generating a single-strand break with 5'-deoxyribose phosphate and 3'-hydroxyl ends. Does also incise at AP sites in the DNA strand of DNA/RNA hybrids, single-stranded DNA regions of R-loop structures, and single-stranded RNA molecules. Has a 3'-5' exoribonuclease activity on mismatched deoxyribonucleotides at the 3' termini of nicked or gapped DNA molecules during short-patch BER. Possesses a DNA 3' phosphodiesterase activity capable of removing lesions (such as phosphoglycolate) blocking the 3' side of DNA strand breaks. May also play a role in the epigenetic regulation of gene expression by participating in DNA demethylation. Acts as a loading factor for POLB onto non-incised AP sites in DNA and stimulates the 5'-terminal deoxyribose 5'-phosphate (dRp) excision activity of POLB. Plays a role in the protection from granzymes-mediated cellular repair leading to cell death. Also involved in the DNA cleavage step of class switch recombination (CSR). On the other hand, APEX1 also exerts reversible nuclear redox activity to regulate DNA binding affinity and transcriptional activity of transcriptional factors by controlling the redox status of their DNA-binding domain, such as the FOS/JUN AP-1 complex after exposure to IR. Involved in calcium-dependent down-regulation of parathyroid hormone (PTH) expression by binding to negative calcium response elements (nCaREs). Together with HNRNPL or the dimer XRCC5/XRCC6, associates with nCaRE, acting as an activator of transcriptional repression. Stimulates the YBX1-mediated MDR1 promoter activity, when acetylated at Lys-6 and Lys-7, leading to drug resistance. Acts also as an endoribonuclease involved in the control of single-stranded RNA metabolism. Plays a role in regulating MYC mRNA turnover by preferentially cleaving in between UA and CA dinucleotides of the MYC coding region determinant (CRD). In association with NMD1, plays a role in the rRNA quality control process during cell cycle progression. Associates, together with YBX1, on the MDR1 promoter. Together with NPM1, associates with rRNA. Binds DNA and RNA (By similarity).

Associated metabolites
Sucrose; Magnesium